Pathway figure: FRMD8 stabilises the iRhom2/ADAM17 sheddase complex at the cell surface
Paper: FRMD8 promotes inflammatory and growth factor signalling by stabilising the iRhom/ADAM17 sheddase complex. Ulrike Künzel, et al. eLife. 2018;7:e35012. PMC6042961, Figure 10
Candidate Homo sapiens genes, from OCR of the figure and alias matching: EGFR, ADAM17, FRMD8

Caption: Schematic representation of the role of FRMD8 in the iRhom2/ADAM17 pathway: under wild-type conditions ADAM17 and iRhom2 are stabilised by FRMD8 and thereby protected from degradation through the endolysosmal pathway.
